Pathway figure: Protein arginine methyltransferase 5 regulates SHH-subgroup medulloblastoma progression
Paper: Protein arginine methyltransferase 5 regulates SHH-subgroup medulloblastoma progression. Daniel T Wynn, et al. Neurooncol Adv. 2022 Jan-Dec;4(1):vdac144. PMC9586216, F1
Automatic matches of the figure's words to Homo sapiens gene names (unchecked): SUFU, SHH, SMO
Automatic matches of the figure's words to Mus musculus gene names (unchecked): Sufu, Shh, Smo

Caption: Schematic representation of the SHH signaling pathway. Positive regulators are depicted in green while negative regulators are shown in red.
